4-O-methylrhodomycin D (cpd31652) in ModelSEED biochemistry

formula C29H34NO11, charge 1, mass 572.588; SMILES CC[C@@]1(O)C[C@H](O[C@H]2C[C@H]([NH3+])[C@H](O)[C@H](C)O2)C2=C(C(=O)c3c(c(O)c4c(OC)cccc4c3O)C2=O)[C@H]1C(=O)OC; InChIKey KKIHOQDDVFNKAU-FUXNZPHBSA-O

Synonyms: (1S,3R,4R)-3-ethyl-3,5,12-trihydroxy-10-methoxy-4-(methoxycarbonyl)-6,11-dioxo-1,2,3,4,6,11-hexahydrotetracen-1-yl 3-azaniumyl-2,3,6-trideoxy-alpha-L-lyxo-hexopyranoside; 4-O-methylrhodomycinone D; 4-O-methylrhodomycinone D(1+)

MetaCyc CPD-15783; ChEBI 77074

Formed in:
- H+ + Methanol + 10-carboxy-13-deoxydaunorubicin => H2O + 4-O-methylrhodomycin D (rxn41360)
- H+ + Methanol + 10-carboxy-13-deoxydaunorubicin => H2O + 4-O-methylrhodomycin D (rxn51132)